Pathway: hydrogen sulfide biosynthesis
Organism: Bacillus cereus (strain AH820)

Class: Sulfur metabolism

Sub-pathway: sulfite from sulfate
Member: Adenosine 5'-phosphosulfate reductase, gene cysH (BCAH820_1512), UniProt B7JG06, EC 1.8.4.10
  [thioredoxin]-disulfide + sulfite + AMP + 2 H(+) = adenosine 5'-phosphosulfate + [thioredoxin]-dithiol [RHEA:21976]
  Cofactors: [4Fe-4S] cluster
  Location: Cytoplasm
  Function: Catalyzes the formation of sulfite from adenosine 5'-phosphosulfate (APS) using thioredoxin as an electron donor.
  Evidence for the pathway: by sequence model
Step 1 of 3: Sulfate adenylyltransferase, gene sat (BCAH820_1513), UniProt B7JGQ4, EC 2.7.7.4
  sulfate + ATP + H(+) = adenosine 5'-phosphosulfate + diphosphate [RHEA:18133]
  Evidence for the pathway: by sequence model
